Vpu mediated degradation of CD4

Organism: Homo sapiens
Source: Reactome R-HSA-180534

Parent pathway: Host Interactions of HIV factors

The HIV-1 Vpu protein promotes the degradation of the CD4 receptor by recruiting an SCF like ubiquitination complex that promotes CD4 degradation. Vpu links beta-TrCP to CD4 at the ER membrane through interactions with beta-TrCP and the cytoplasmic tail of CD4. The SKP1 component of the SCF complex is then recruited to the Vpu:beta-TrCP:CD4 promoting ubiquitination and subsequent proteasome-mediated degradation of CD4 (reviewed in Li et al., 2005). Vpu has also been shown to also increases progeny virus secretion from infected cells. Although the precise role of Vpu in this process is not yet known, it may affect ion conductive membrane pore formation and/or interference with TASK-1, an acid-sensitive K+ channel that inhibits virion release in some cells (see references in Li et al., 2005).
References, PMID: 15578980, 16354571

Steps in order:

Step 1: Association of Vpu with CD4
Vpu is expressed in the ER and associates with a membrane-proximal region in the cytoplasmic tail of CD4.
Inputs: VPU (P05919) + CD4
Outputs: CD4:Vpu complex
Compartment: endoplasmic reticulum membrane
Where:
  CD4:Vpu complex = complex of VPU (P05919), CD4
References, PMID: 9660940
Followed by: step 2

Step 2: Vpu:CD4 associates with beta-TrCP
Vpu links beta-TrCP to CD4 at the ER membrane through interactions with beta-TrCP and the cytoplasmic tail of CD4.
Inputs: CD4:Vpu complex [endoplasmic reticulum membrane] + BTRC [cytosol]
Outputs: CD4:Vpu:beta-TrCP_1 [endoplasmic reticulum membrane]
Where:
  CD4:Vpu:beta-TrCP_1 = complex of CD4:Vpu complex, BTRC
References, PMID: 9660940
Followed by: step 3

Step 3: The Vpu:CD4:beta-TrCP complex recruits SKP1
The SKP1 component of the SCF complex is recruited to the Vpu:beta-TrCP:CD4 complex.
Inputs: CD4:Vpu:beta-TrCP_1 [endoplasmic reticulum membrane] + Skp1 [cytosol]
Outputs: CD4:Vpu:beta-TrCP_1:Skp1 complex [endoplasmic reticulum membrane]
Where:
  CD4:Vpu:beta-TrCP_1:Skp1 complex = complex of CD4:Vpu:beta-TrCP_1, Skp1
References, PMID: 9660940
Followed by: step 4

Step 4: Ubiquitination of CD4 by Vpu:CD4:beta-TrCP:SKP1 complex
CD4 is ubiquitinated in the CD4:Vpu–h-ßTrCP:Skp1 complex.
Inputs: CD4:Vpu:beta-TrCP_1:Skp1 complex [endoplasmic reticulum membrane] + 3 ubiquitin [cytosol]
Outputs: multiubiquitinated CD4:Vpu:beta-TrCP_1:Skp1 complex [endoplasmic reticulum membrane]
Enzyme or catalyst: CD4:Vpu:beta-TrCP_1:Skp1 complex [endoplasmic reticulum membrane], ubiquitin-protein transferase activity (EC 6.3.2.19)
Where:
  ubiquitin = any of RPS27A(1-76), UBA52(1-76), UBB(1-76), UBB(77-152), UBB(153-228), UBC(1-76), UBC(77-152), UBC(153-228), UBC(229-304), UBC(305-380), UBC(381-456), UBC(457-532), UBC(533-608), UBC(609-684)
  multiubiquitinated CD4:Vpu:beta-TrCP_1:Skp1 complex = complex of CD4:Vpu:beta-TrCP_1:Skp1 complex, 3 ubiquitin
References, PMID: 9660940
Followed by: step 5

Step 5: Degradation of ubiquitinated CD4
Ubiquitinated CD4 is then subject to proteasome-mediated degradation.
Inputs: multiubiquitinated CD4:Vpu:beta-TrCP_1:Skp1 complex [endoplasmic reticulum membrane]
Outputs: Vpu:beta-TrCP1:Skp1 complex [endoplasmic reticulum membrane] + 3 ubiquitin [cytosol]
Enzyme or catalyst: 26S proteasome [cytosol], endopeptidase activity
Where:
  Vpu:beta-TrCP1:Skp1 complex = complex of VPU (P05919), BTRC, Skp1
  26S proteasome = complex of 20S CP, 19S regulatory particle
  20S CP = complex of 2 20S CP inner ring, 2 20S CP outer ring
  20S CP inner ring = complex of PSMB3, PSMB7, PSMB5, PSMB6, PSMB4, PSMB2, PSMB1
  20S CP outer ring = complex of PSMA6, PSMA3, PSMA7, PSMA1, PSMA5, PSMA2, PSMA4
  19S regulatory particle = complex of 19S RP lid, 19S RP base
  19S RP lid = complex of PSMD8, LP2
  LP2 = complex of 19S RP Lid Module 1, 19S RP LP3
  19S RP Lid Module 1 = complex of PSMD11, RPN8:RPN5:RPN9:RPN11
  RPN8:RPN5:RPN9:RPN11 = complex of PSMD14, PSMD7, PSMD12, PSMD13
  19S RP LP3 = complex of PSMD6, PSMD3, SEM1
  19S RP base = complex of ADRM1, PSMD1, RPT5:RPT4, PSMC2:PSMC1:PSMD2, RPT3:RPT6
  RPT5:RPT4 = complex of PSMC6, PSMC3
  PSMC2:PSMC1:PSMD2 = complex of RPT1:RPT2, PSMD2
  RPT1:RPT2 = complex of PSMC1, PSMC2
  RPT3:RPT6 = complex of PSMC5, PSMC4
References, PMID: 9660940

Members (39): ADRM1, BTRC, CD4, PSMA1, PSMA2, PSMA3, PSMA4, PSMA5, PSMA6, PSMA7, PSMB1, PSMB2, PSMB3, PSMB4, PSMB5, PSMB6, PSMB7, PSMC1, PSMC2, PSMC3, PSMC4, PSMC5, PSMC6, PSMD1, PSMD11, PSMD12, PSMD13, PSMD14, PSMD2, PSMD3, PSMD6, PSMD7, PSMD8, RPS27A, SEM1, SKP1, UBA52, UBB, UBC
HIV-1 M:B_HXB2R genes: vpu